Kinase: TAOK1 (TAO kinase 1)
Species: Homo sapiens
Database: PhosphoSitePlus kinase-substrate dataset
Notation: residue and position, then seven residues on each side, with modifiable residues in lower case

Substrates (4):
- RND3 (Rho family GTPase 3): S210 KNVKRNKsQRATKRI (in vivo and in vitro); S218 QRATKRIsHMPsRPE (in vitro); S240 LRKDKAKsCTVM___ (in vitro)
- SEPTIN7 (septin 7): T426 EQQNssrtLEKNKKK (in vitro)
- TAOK1 (TAO kinase 1): T440 RNREHFAtIRtAsLV (in vitro); T443 EHFAtIRtAsLVTRQ (in vitro); S181 SMAsPANsFVGtPyW in Pkinase (in vitro)
- LATS1 (large tumor suppressor kinase 1): T1079 EHAFyEFtFRRFFDD (in vitro)
